# undecaprenyl phosphate-alpha-L-ara4N flippase subunit ArnF
KEGG ortholog K12963
Symbol: arnF

Pathways:
  Cationic antimicrobial peptide (CAMP) resistance (map01503)

Genes in model organisms:
  Escherichia coli K-12 MG1655: arnF
  Pseudomonas aeruginosa PAO1: arnF

Cross-references:
  COG: COG0697
  TC: 2.A.7

References:
  Yan A et al. An undecaprenyl phosphate-aminoarabinose flippase required for polymyxin resistance in Escherichia coli. J Biol Chem 282:36077-89 (2007) PMID:17928292
